# Naluzotan
KEGG drug group DG01279

[Class]
  Neuropsychiatric agent
  DG01483  5-HT1A-receptor agonist

[Members]
  D09358  Naluzotan (USAN/INN)
  D09359  Naluzotan hydrochloride (USAN)
